Curated chemical-gene interactions, Comparative Toxicogenomics Database
Organism: Mus musculus

Interactions in context:
- the compound inhibits the reaction [Doxorubicin results in increased expression of COL1A1 protein] (PMID 36764612)
- the compound inhibits the reaction [Doxorubicin results in increased expression of CYBA protein] (PMID 36764612)
- the compound inhibits the reaction [Doxorubicin results in increased expression of CYBB protein] (PMID 36764612)
- the compound inhibits the reaction [Doxorubicin results in increased phosphorylation of MLKL protein] (PMID 36764612)
- the compound inhibits the reaction [Doxorubicin results in increased expression of NCF1 protein] (PMID 36764612)
- the compound inhibits the reaction [Doxorubicin results in increased expression of NCF2 protein] (PMID 36764612)
- the compound inhibits the reaction [Doxorubicin results in increased phosphorylation of RIPK1 protein] (PMID 36764612)
- the compound inhibits the reaction [Doxorubicin results in increased phosphorylation of RIPK3 protein] (PMID 36764612)
- the compound inhibits the reaction [Doxorubicin results in increased expression of TGFB1 protein] (PMID 36764612)

Effects on cell and tissue processes:
- the compound inhibits the reaction [Doxorubicin results in increased collagen fibril organization], in Myocardium (PMID 36764612)
- the compound inhibits the reaction [[Doxorubicin results in increased detection of oxidative stress] which results in increased abundance of 8-Hydroxy-2'-Deoxyguanosine], in Myocardium (PMID 36764612)
- the compound inhibits the reaction [[Acetaminophen affects glutathione metabolic process] which results in decreased abundance of Glutathione], in Liver (PMID 38825056)
- the compound inhibits the reaction [Doxorubicin affects heart contraction], in Heart Ventricles (PMID 36764612)
- the compound results in decreased response to paracetamol, in Liver (PMID 38825056)

Compound: GSK2795039 (MeSH C000607558)
